VHL: innate immunity interactions
Curated in InnateDB. Organism: Homo sapiens.

CUL2 physically associates with VHL (physical association). anti tag coimmunoprecipitation, epithelial cell, embryonic kidney cell line, PMID 21145461
CYBA physically associates with VHL (physical association). anti tag coimmunoprecipitation, epithelial cell, embryonic kidney cell line, PMID 17200123